One subsystem of Bordbar2011_TissueSpecific-Adipocyte_MetabolicNetwork (BioModels MODEL1111070000), a genome-scale metabolic model of Homo sapiens: 2 reactions and 4 genes.

1. Citrate lyase (ATP-requiring)
   ATP + Citrate + CoA → Acetyl-CoA + ADP + Oxaloacetate + Phosphate  (cytoplasm)
   Genes: NM_198830.1 or NM_001096.2

2. HCO3 equilibration reaction, mitochondrial, EC 4.2.1.1
   CO2 + H2O ⇌ H+ + Bicarbonate  (mitochondrion)
   Genes: NM_001739.1 or NM_007220.2

Genes: NM_198830.1, NM_001096.2, NM_001739.1, NM_007220.2

Subsystem: Central Metabolism